Reaction: H2O + 2,6-Dichloroindophenol + N6-(delta2-Isopentenyl)-adenine <-> Adenine + Reduced acceptor + 3-Methylbut-2-enal (SABIO-RK)
MetaNetX Reaction: MNXR132856

Zea mays: cytokinin dehydrogenase (EC 1.5.99.12), CKX1 (Q9T0N8). Source: Catalytic reaction of cytokinin dehydrogenase: preference fro quinones as electron acceptors (PMID 14965342).
  - N6-(delta2-Isopentenyl)-adenine + 2,6-Dichloroindophenol + H2O => Adenine + Reduced acceptor + 3-Methylbut-2-enal; inhibited by N-(2-chloro-4-pyridyl)-N9-phenylurea; rate law Ternary Complex Mechanism; recombinant; pH 6.5, 37 °C; concentration(2,6-Dichloroindophenol) 0.0005 M, Ki(N-(2-chloro-4-pyridyl)-N9-phenylurea) 7.5e-05 M, Km(2,6-Dichloroindophenol) 3.6e-05 M, concentration(N6-(delta2-Isopentenyl)-adenine) 0.00015 M, concentration(unknown compound) 4.5e-09 to 7.3e-07 M, kcat 178.4 s^-1, Ki(N-(2-chloro-4-pyridyl)-N9-phenylurea) 4e-06 M
  - N6-(delta2-Isopentenyl)-adenine + 2,6-Dichloroindophenol + H2O => Reduced acceptor + Adenine + 3-Methylbut-2-enal; rate law Ternary Complex Mechanism; recombinant; pH 8, 37 °C; concentration(unknown compound) 4.5e-09 to 7.3e-07 M, concentration(N6-(delta2-Isopentenyl)-adenine) 0.00015 M, concentration(2,6-Dichloroindophenol) 0.0005 M, kcat 278 s^-1